NADPH oxidase 3
KEGG ortholog K21422
Symbol: NOX3, MOX2
EC: 1.6.3.-

Functional classification:
  KEGG Orthology (KO) > Brite Hierarchies > Protein families: genetic information processing > Membrane trafficking
  Membrane trafficking > Others > NADPH oxidases (Nox) and associated proteins > NADPH oxidases

Genes in model organisms:
  Homo sapiens (human): NOX3
  Mus musculus (house mouse): Nox3
  Rattus norvegicus (rat): Nox3

Cross-references:
  GO: 0016175
  TC: 5.B.1.1.4

References:
  Ueno N et al. The NADPH oxidase Nox3 constitutively produces superoxide in a p22phox-dependent manner: its regulation by oxidase organizers and activators. J Biol Chem 280:23328-39 (2005) PMID:15824103
